Ligand: Dehydroascorbic acid
Organism: Homo sapiens

Receptors in cell-cell communication lists:
- SLC2A1 (Solute carrier family 2, facilitated glucose transporter member 1): listed by MEBOCOST; metabolite transporter
- SLC2A3 (Solute carrier family 2, facilitated glucose transporter member 3): listed by MEBOCOST; metabolite transporter
- SLC2A4 (Solute carrier family 2, facilitated glucose transporter member 4): listed by MEBOCOST; metabolite transporter